Glycolysis

Organism: multiple species (generic pathway)
Source: PANTHER Pathway P00024

Glycolysis: A well documented metabolic pathway, which involves a series of enzymatic reactions to convert one molecule of glucose to two molecules of pyruvate.
Reference: Molecular and Cell Biology (4th Edition) by Lodish, Berk, Zipursky, Matsudaria, Baltimore, and Darnell

Steps (the source gives no order; links and order are inferred where one step's product is used by another):

Step 1: State transition
Reaction: Glucose + ATP → ADP + Glucose 6-phosphate
Catalysed by: Hexokinase
Where:
  Hexokinase: family of Homo sapiens HK2, HKDC1, HK1; Drosophila melanogaster Hex-A; Macaca mulatta HKDC1, HK2, HK1; Mus musculus Hk2, Hkdc1, Hk1; Pan troglodytes HK2, HKDC1; Rattus norvegicus Hk2, Hkdc1
Leads to: step 2

Step 2: State transition
Reaction: Glucose 6-phosphate → Fructose 6-phosphate
Catalysed by: Phosphoglucose isomerase
Where:
  Phosphoglucose isomerase: family of Homo sapiens GPI; Macaca mulatta GPI; Mus musculus Gpi1; Oryza sativa Japonica Group Os03g0776000, Os06g0256500; Pan troglodytes GPI; Rattus norvegicus Gpi; Streptomyces coelicolor A3(2) pgi1, pgi2
Leads to: step 3

Step 3: State transition
Reaction: Fructose 6-phosphate + ATP → Fructose 1, 6-bisphosphate + ADP
Catalysed by: Phosphofructokinase-1
Where:
  Phosphofructokinase-1: family of Homo sapiens PFKL, PFKM; Aquifex aeolicus VF5 pfkA; Macaca mulatta PFKL, PFKM; Mus musculus Pfkm, Pfkl; Pan troglodytes PFKL, PFKM; Rattus norvegicus Pfkm, Pfkl; Synechocystis sp. PCC 6803 substr. Kazusa pfkA2
Leads to: step 4, step 5

Step 4: State transition
Reaction: Fructose 1, 6-bisphosphate → Glyceraldehyde 3-phosphate
Catalysed by: Aldolase
Where:
  Aldolase: family of Homo sapiens ALDOA; Canis lupus familiaris A0A8I3PHH5; Danio rerio aldocb; Drosophila melanogaster Ald1; Gallus gallus ALDOB; Leishmania major ALD; Monodelphis domestica ALDOA; Mus musculus Aldoa, Aldoart2, Aldoart1; Pan troglodytes ALDOA; Rattus norvegicus Aldoa
Leads to: step 8, step 7

Step 5: State transition
Reaction: Fructose 1, 6-bisphosphate → Dihydroxyacetone phosphate
Catalysed by: Aldolase
Leads to: step 6

Step 6: State transition
Reaction: Dihydroxyacetone phosphate → Glyceraldehyde 3-phosphate
Catalysed by: Triosephosphate isomerase
Where:
  Triosephosphate isomerase: family of Homo sapiens TPI1; Arabidopsis thaliana PGK3; Drosophila melanogaster Tpi; Escherichia coli K-12 tpiA; Mus musculus Tpi1; Rattus norvegicus Tpi1; Saccharomyces cerevisiae S288C TPI1
Leads to: step 8, step 7

Step 7: State transition
Reaction: Glyceraldehyde 3-phosphate → Dihydroxyacetone phosphate
Catalysed by: Triosephosphate isomerase
Leads to: step 6

Step 8: State transition
Reaction: 2 NAD+ + 2 Pi + Glyceraldehyde 3-phosphate → 1, 3-Bisphosphoglycerate + 2 NADH + 2 H+
Catalysed by: Glyceraldehyde 3-phosphate dehydrogenase
Where:
  Glyceraldehyde 3-phosphate dehydrogenase: family of Homo sapiens GAPDH; Arabidopsis thaliana GAPC1, GAPA1; Caenorhabditis elegans gpd-1; Drosophila melanogaster Gapdh2, Gapdh1; Escherichia coli K-12 gapA; Mus musculus Gapdh; Rattus norvegicus Gapdh; Streptomyces coelicolor A3(2) gap2
Leads to: step 9

Step 9: State transition
Reaction: 2 ADP + 1, 3-Bisphosphoglycerate → 3-Phosphoglycerate + 2 ATP
Catalysed by: Phosphoglycerate kinase
Where:
  Phosphoglycerate kinase: family of Homo sapiens PGK1; Anopheles gambiae 1275659; Bacillus subtilis subsp. subtilis str. 168 pgk; Bos taurus PGK1; Canis lupus familiaris PGK1; Macaca mulatta PGK1; Methanosarcina acetivorans C2A pgk2; Monodelphis domestica PGK1, LOC100031601, LOC100014733; Mus musculus Pgk1; Neurospora crassa OR74A pgk-1; Plasmodium falciparum 3D7 PGK; Pyrobaculum aerophilum str. IM2 pgk; Rattus norvegicus Pgk1; Saccharolobus solfataricus P2 pgk; Synechocystis sp. PCC 6803 substr. Kazusa pgk; Yarrowia lipolytica CLIB122 PGK1
Leads to: step 10

Step 10: State transition
Reaction: 3-Phosphoglycerate → 2-Phosphoglycerate
Catalysed by: Phosphoglyceromutase
Where:
  Phosphoglyceromutase: family of Homo sapiens PGAM4, PGAM2, BPGM; Bos taurus BPGM, E1B959; Canis lupus familiaris BPGM; Chlamydia trachomatis D/UW-3/CX gpmA; Escherichia coli K-12 gpmA; Fusobacterium nucleatum subsp. nucleatum ATCC 25586 gpmA; Macaca mulatta BPGM; Methanosarcina acetivorans C2A gpmA; Monodelphis domestica BPGM; Mus musculus Pgam1, Bpgm, Pgam2; Mycobacterium tuberculosis H37Rv gpmA; Pan troglodytes BPGM; Rattus norvegicus Pgam2, Pgam1; Saccharomyces cerevisiae S288C GPM1, GPM3, GPM2; Schizosaccharomyces pombe 972h- gpm1; Streptomyces coelicolor A3(2) gpmA
Leads to: step 11

Step 11: State transition
Reaction: 2-Phosphoglycerate → 2 H2O + Phosphoenolpyruvate
Catalysed by: Enolase
Where:
  Enolase: family of Homo sapiens ENO1, ENO2; Arabidopsis thaliana ENO2; Bos taurus ENO1; Danio rerio eno1a; Escherichia coli K-12 eno; Gallus gallus ENO1, ENO2; Macaca mulatta ENO2; Mus musculus Eno2, Eno1; Ornithorhynchus anatinus ENO1; Pan troglodytes ENO1; Rattus norvegicus Eno1, Eno2; Saccharolobus solfataricus P2 eno; Saccharomyces cerevisiae S288C ERR2, ERR3
Leads to: step 12

Step 12: State transition
Reaction: 2 ADP + Phosphoenolpyruvate → 2 ATP + Pyruvate
Catalysed by: Pyruvate kinase
Where:
  Pyruvate kinase: family of Homo sapiens PKLR, PKM; Arabidopsis thaliana PKP1, PKP3, PKP2; Macaca mulatta PKLR; Mus musculus Pklr, Pkm; Oryza sativa Japonica Group Os10g0571200; Pan troglodytes PKLR; Rattus norvegicus Pklr

Members (17): ALDOA, BPGM, ENO1, ENO2, GAPDH, GPI, HK1, HK2, HKDC1, PFKL, PFKM, PGAM2, PGAM4, PGK1, PKLR, PKM, TPI1